Reaction catalysed:
- a thiol + S-adenosyl-L-methionine = a methyl thioether + S-adenosyl-L-homocysteine + H(+)
Rhea reactions: a thiol + S-adenosyl-L-methionine = a methyl thioether + S-adenosyl-L-homocysteine + H(+) (RHEA:18277); hydrogen sulfide + S-adenosyl-L-methionine = methanethiol + S-adenosyl-L-homocysteine (RHEA:87155)

Swiss-Prot proteins (7 in 5 organisms):
- Arabidopsis thaliana (Mouse-ear cress): HOL2 (O80562), HOL3 (Q6AWU6)
- Aspergillus fumigatus (strain ATCC MYA-4609 / CBS 101355 / FGSC A1100 / Af293) (Neosartorya fumigata): tmtA (Q4X158)
- Homo sapiens (Human): TMT1A (Q9H8H3), TMT1B (Q6UX53)
- Mus musculus (Mouse): Tmt1b (Q9DD20)
- Rattus norvegicus (Rat): Tmt1b (Q562C4)

This is EC 2.1.1.9, thiol S-methyltransferase.
Class: Transferases (EC 2.-.-.-) > Transferring one-carbon groups (EC 2.1.-.-) > Methyltransferases (EC 2.1.1.-)
Comments:
- H2S and a variety of alkyl, aryl and heterocyclic thiols and hydroxy thiols can act as acceptors.
